A lipid-related gene of Macaca mulatta (LIPID MAPS Proteome Database).

KEGG pathways: AMPK signaling pathway; Adipocytokine signaling pathway; Huntington's disease; Insulin signaling pathway
GO function: DNA binding (ISS); chromatin DNA binding (ISS); ligand-dependent nuclear receptor transcription coactivator activity (IEA); nucleotide binding (IEA); sequence-specific DNA binding (IEA); transcription coactivator activity (ISS)
GO process: cellular response to oxidative stress (ISS); circadian regulation of gene expression (IEA); negative regulation of neuron apoptotic process (ISS); neuron death (IEA); positive regulation of ATP biosynthetic process (ISS); positive regulation of cellular respiration (IEA); positive regulation of energy homeostasis (ISS); positive regulation of mitochondrial DNA metabolic process (IEA); positive regulation of mitochondrion organization (ISS); positive regulation of muscle tissue development (IEA); positive regulation of sequence-specific DNA binding transcription factor activity (ISS); positive regulation of transcription from RNA polymerase II promoter (ISS); positive regulation of transcription, DNA-templated (ISS); regulation of circadian rhythm (IEA); respiratory electron transport chain (ISS); response to muscle activity (ISS)
GO component: nucleus (ISS)
Domains: Nucleotide-binding alpha-beta plait domain; RNA recognition motif domain

Name of this entry: PPARGC1A, peroxisome proliferator-activated receptor gamma, coactivator 1 alpha (Macaca mulatta).